Receptor: WNT4
Organism: Homo sapiens
Protein name: Protein Wnt-4

Ligands in cell-cell communication lists:
1. CER1 (Cerberus): listed by OmniPath ligrecextra; inhibition
2. DKK1 (Dickkopf-related protein 1): listed by OmniPath ligrecextra; inhibition; PMID 11448771, 17804805, 22807036
3. DKK2 (Dickkopf-related protein 2): listed by OmniPath ligrecextra; inhibition
4. DKK4 (Dickkopf-related protein 4): listed by OmniPath ligrecextra; inhibition
5. DRAXIN (Draxin): listed by OmniPath ligrecextra; inhibition
6. FRZB (Secreted frizzled-related protein 3): listed by OmniPath ligrecextra; inhibition
7. IGFBP4 (Insulin-like growth factor-binding protein 4): listed by OmniPath ligrecextra; inhibition
8. NOTUM (Palmitoleoyl-protein carboxylesterase NOTUM): listed by OmniPath ligrecextra; inhibition
9. PORCN (Protein-serine O-palmitoleoyltransferase porcupine): listed by OmniPath ligrecextra; stimulation; PMID 10866835
10. RSPO1 (R-spondin-1): listed by OmniPath ligrecextra; stimulation
11. RSPO2 (R-spondin-2): listed by OmniPath ligrecextra; stimulation
12. RSPO3 (R-spondin-3): listed by OmniPath ligrecextra; stimulation
13. RSPO4 (R-spondin-4): listed by OmniPath ligrecextra; stimulation
14. SERPINF1 (Pigment epithelium-derived factor): listed by OmniPath ligrecextra; inhibition
15. SFRP1 (Secreted frizzled-related protein 1): listed by OmniPath ligrecextra; inhibition; PMID 11287180, 23331499, 18988627
16. SFRP2 (Secreted frizzled-related protein 2): listed by OmniPath ligrecextra; inhibition; PMID 9853965
17. SFRP4 (Secreted frizzled-related protein 4): listed by OmniPath ligrecextra; inhibition
18. SFRP5 (Secreted frizzled-related protein 5): listed by OmniPath ligrecextra; inhibition
19. SOST (Sclerostin): listed by OmniPath ligrecextra; inhibition
20. SOSTDC1 (Sclerostin domain-containing protein 1): listed by OmniPath ligrecextra; inhibition
21. WIF1 (Wnt inhibitory factor 1): listed by OmniPath ligrecextra; inhibition; PMID 15555925, 19755491